Candicidin biosynthesis in Streptomyces griseus

Class: Antibiotic biosynthesis

Member: Protein Y, UniProt P33585
  Function: May be a p-aminobenzoic acid-CoA ligase that activates PabA to start the biosynthesis of candicidin.
Member: Probable cadicidin biosynthesis thioesterase, UniProt P33586, EC 3.1.2.-
  Function: Probable thioesterase involved in the biosynthesis of candicidin. Could release the macrolide ring from the polyketide synthase.
Member: Aminodeoxychorismate synthase, gene pabAB, UniProt P32483, EC 2.6.1.85
  chorismate + L-glutamine => 4-amino-4-deoxychorismate + L-glutamate [RHEA:11672] PMID:11782498
  Evidence for the pathway: experimental (PMID:11782498)
